Possible Homo sapiens genes, matched automatically to the figure's text: PTEN, PDK1, INPP4B, TSC1, MTOR, MLST8, TSC2, RHEB, DEPTOR

Caption: PI3K/AKT/mTOR/NFκB Pathway in Ovarian Cancer. (Created with Biorender)
Paper: Targeting the PI3K/AKT/mTOR/NFκB Axis in Ovarian Cancer. Alia Ghoneum, et al. J Cell Immunol. ;2(2):68-73. PMC7213295, F1
Pathway figure: PI3K/AKT/mTOR/NFKB Pathway in Ovarian Cancer
